DFP4 (SGD:S000001036)
Organism: Saccharomyces cerevisiae S288C
Type: Gene Ontology causal activity model

Annotated activities:
- DFP4 has no recorded molecular function [GO_REF:0000015]
- DFP4 has no recorded biological process [GO_REF:0000015]
Other statements:
- DFP4 (located in plasma membrane) [PMID 12101299]